Reaction: acetyl-CoA (MNXM1104266) + 4-methylsulfanyl-2-oxobutanoate (MNXM276) = 2-(2-methylsulfanyl)ethylmalate (MNXM3441) + CoA (MNXM727276)
Not balanced or not checked.
Compounds:
- acetyl-CoA (MNXM1104266; chebi:57288), C23H34N7O17P3S, charge -4, SMILES CC(=O)SCCNC(=O)CCNC(=O)[C@H](O)C(C)(C)COP(=O)([O-])OP(=O)([O-])OC[C@H]1O[C@@H](N2C=NC3=C2N=CN=C3N)[C@H](O)[C@@H]1OP(=O)([O-])[O-]
- 4-methylsulfanyl-2-oxobutanoate (MNXM276; chebi:16723), C5H7O3S, charge -1, SMILES CSCCC(=O)C(=O)[O-]
- 2-(2-methylsulfanyl)ethylmalate (MNXM3441; chebi:58816), C7H10O5S, charge -2, SMILES CSCCC(O)(CC(=O)[O-])C(=O)[O-]
- CoA (MNXM727276; chebi:57287), C21H32N7O16P3S, charge -4, SMILES CC(C)(COP(=O)([O-])OP(=O)([O-])OC[C@H]1O[C@@H](N2C=NC3=C2N=CN=C3N)[C@H](O)[C@@H]1OP(=O)([O-])[O-])[C@@H](O)C(=O)NCCC(=O)NCCS

The same reaction in each source database:
- ModelSEED: Acetyl-CoA + 4-methylthio 2-oxobutyrate = CoA + 2-(2'-Methylthio)ethylmalate

Names: RXN-2202; reac_693

Source identifiers: ModelSEED rxn30806
MetaNetX MNXR179428
